RIPK1 dephosphorylation and kinase activation by PPP1R3G/PP1γ promote apoptosis and necroptosis.
Source: Biofactoid, through Pathway Commons. Organism: Homo sapiens.
Pathway Commons derived these pairs by rule from the database's reactions. Any PMIDs belong to those reactions, and may not test the pair.

Binary relations derived from the pathway's reactions:
- Each of CBX3, PPP1R3G controls phosphorylation of RIPK1.
- Found in complexes with one another: CBX3, PPP1R3G.

Genes (3): CBX3, PPP1R3G, RIPK1